# COQ4, coenzyme Q4 (Homo sapiens)

Lipid-related gene in the LIPID MAPS Proteome Database (LMP012357). Gene ID 51117. UniProt Q9Y3A0.

Synonyms: CGI-92;
Map Location: 9q34.11
Summary: Coenzyme Q (CoQ) is a small lipophilic molecule that transports electrons between mitochondrial respiratory chain complexes and functions as a cofactor for mitochondrial enzymes. COQ4 is an enzyme involved in CoQ biosynthesis (Casarin et al., 2008 [PubMed 18474229]).[supplied by OMIM, Aug 2009]
Function: Component of the coenzyme Q biosynthetic pathway. May play a role in organizing a multi-subunit COQ enzyme complex required for coenzyme Q biosynthesis. Required for steady-state levels of other COQ polypeptides. {ECO:0000255 HAMAP- Rule:MF_03111, ECO:0000269 PubMed:18474229}.
Pathway: Cofactor biosynthesis; ubiquinone biosynthesis
Similarity: Belongs to the COQ4 family. {ECO:0000255 HAMAP- Rule:MF_03111}.
Subcellular Location: Isoform 1: Mitochondrion inner membrane; Peripheral membrane protein; Matrix side.
Subunit: Component of a multi-subunit COQ enzyme complex, composed of at least COQ3, COQ4, COQ5, COQ6, COQ7 and COQ9
Tissue Specificity: Expressed ubiquitously, but at high levels in liver, lung and pancreas
GO process: ubiquinone biosynthetic process (IEA)
GO component: mitochondrial inner membrane (IEA); mitochondrion (IDA)
Domains: Ubiquinone biosynthesis protein Coq4; Ubiquinone biosynthesis protein Coq4, eukaryotes